MNXR204545: reaction in the MetaNetX namespace

Reaction: dihydroceramide + O2 + NADPH = Phytoceramide + NADP(+) + H2O
Not balanced or not checked.

The same reaction in each source database:
- VMH DES21: O2 + h + Nicotinamide adenine dinucleotide phosphate - reduced + dihydroceramide => Water + Nicotinamide adenine dinucleotide phosphate + Phytoceramide
